Automatic matches of the figure's words to Homo sapiens gene names (unchecked): IL10, NLRP3, C2, C3

Caption: Role of mtETC in regulating bacterial infection. The inhibited bacterial species are shown the right. C I triggers mtROS production, which induces NLRP3 activation leading to the production of HIF-1α-mediated IL-1β production; on the other hand, mtROS inhibits IL-10 production which prevents polarization of macrophages into M2 macrophages. C I-mediated mtROS and pro-inflammatory cytokines production inhibit E. coli, S. typhiumurium, M. avium, and S. saprophyticus infection. C II also induces RET-induced mtROS through C I. C II contributes to the inhibition of E. coli, and S. typhiumurium infection, and succinate, which is a substrate of C II, acts as a positive regulator of HIF-1α, leading to pro-inflammatory cytokine production. C III is the major producer of mtROS, both in the IMS and the mitochondrial matrix, thus restraining L. monocytogenes infection. C IV inhibits L. monocytogenes infection by maintaining high mitochondrial respiratory activity, however, C IV also negatively regulates M1 polarization and phagocytosis. The broken blue arrows represent the enhanced production of mtROS and/or activation of signaling pathway; the broken red lines represent the suppression of the signaling pathways and the type of bacterial infection controlled by respective mtETC complex. (For interpretation of the references to colour in this figure legend, the reader is referred to the Web version of this article.)
Paper: Mitochondrial electron transport chain in macrophage reprogramming: Potential role in antibacterial immune response. Manmohan Kumar, et al. Curr Res Immunol. 2024;5(NA). PMC10987323, F7
Pathway figure: MtETC in regulating bacterial infection
